Organism: Homo sapiens
Source: CORUM
Cell line: HEK293 cells
Purification: bioluminescence resonance energy transfer; coimmunoprecipitation
Reference: PMID 16605244

Subunits (2):
- ADRA2C (adrenoceptor alpha 2C): Alpha-2C adrenergic receptor
- ADRA2A (adrenoceptor alpha 2A): Alpha-2A adrenergic receptor

Complex: ADRA2A-ADRA2C complex
Three human alpha2-adrenergic receptor subtypes (alpha2-ARs) have been cloned and are denoted alpha2A, alpha2B, and alpha2C. All three subtypes couple to G-alpha-i and are activated by the endogenous agonists epinephrine and norepinephrine. The subtypes alpha2A and alpha2C are both expressed on presynaptic nerves and act to inhibit norepinephrine release via negative feedback. The results suggests that when both subtypes are expressed, there is a greater likelihood that the two receptors will form the heterodimer than homodimers. The presence of the alpha2C-AR within the heterodimer resulted in a marked reduction in the level of GRK2-mediated alpha2A-AR phosphorylation, which was accompanied by a qualitative attenuation of beta-arrestin recruitment. (PMID: 16605244).
Synonyms: Alpha-2A-alpha-2 adrenergic receptor
Functions: G protein-coupled receptor signaling pathway; norepinephrine secretion; adrenergic receptor signaling pathway
